Vpr-mediated nuclear import of PICs
Signed pathway graph from Reactome. Organism: Homo sapiens.
Genes (1): KPNA1

Vpr:importin-alpha complex is a complex of IN bound to sticky 3' ends of viral DNA in PIC, KPNA1
PIC anchored to the NPC is a complex of IN bound to sticky 3' ends of viral DNA in PIC, Nuclear Pore Complex (NPC)